# NPFFR1
Type: protein
Organism: Homo sapiens
Identifier: Q9GZQ6
Protein name: Neuropeptide FF receptor 1

Curated causal relations that act on it:
- NPFF (Pro-FMRFamide-related neuropeptide FF) up-regulates NPFFR1 by binding.
  Evidence (PMID 11024015; Homo sapiens): Npff specifically bound to npff1 (k(d) = 1.13 nm) and npff2 (k(d) = 0.37 nm), and both receptors were activated by npff in a variety of heterologous expression systems
- neuropeptide FF receptor agonist (small molecule) up-regulates the activity of NPFFR1 by chemical activation.
  Evidence (PMID 31160049; Homo sapiens, HEK-293A cell; Ligand-GPCR dataset): Here we systematically quantified ligand-induced interactions between 148 GPCRs and all 11 unique G alpha subunit C-termini. For each receptor, we probed chimeric G alpha subunit activation via a transforming growth factor-alpha (TGF alpha) shedding response in HEK293 cells lacking endogenous Gq/11- and G12/13- signaling.   We defined positive coupling if any member of the subfamily scored LogRAi ≥ -1 and negative coupling if all of the members scored LogRAi < -1 (Figure 3A-B). ROC analysis gives AUC = 0.78 (Figure S4A) when considering high-confidence known coupling data and suggested a threshold of LogRAi ≥ -1.0 for defining true couplings.   The score associated to this interaction has a LogRAi ≥ -1.0.